RHEA:77651: 2 [4-(deca-1,8-diyl)-2,5-dioxo-2,5-dihydro-3-furanyl]acetate + H(+) = 2-[(1R,8S,14R,15R)-11-hydroxy-14,15-bis[(6E)-oct-6-en-1-yl]-3,5,9-trioxo-4,10-dioxatetracyclo[9.4.0.0(2,6).0(8,12)]pentadeca-2(6),12-dien-8-yl]acetate + CO2

Left side:
- 2 x [4-(deca-1,8-diyl)-2,5-dioxo-2,5-dihydro-3-furanyl]acetate: CHEBI:197420; formula C16H19O5, charge -1; SMILES C/C=C/CCCCC/C=C/C1=C(CC(=O)[O-])C(=O)OC1=O
- H(+) [hydron]: CHEBI:15378; formula H, charge 1; SMILES [H+]
Right side:
- 2-[(1R,8S,14R,15R)-11-hydroxy-14,15-bis[(6E)-oct-6-en-1-yl]-3,5,9-trioxo-4,10-dioxatetracyclo[9.4.0.0(2,6).0(8,12)]pentadeca-2(6),12-dien-8-yl]acetate [2-[(1R,8S,14R,15R)-11-hydroxy-14,15-bis[(6E)-oct-6-en-1-yl]-3,5,9-trioxo-4,10-dioxatetracyclo[9.4.0.02,6.08,12]pentadeca-2(6),12-dien-8-yl]acetate]: CHEBI:197434; formula C31H39O8, charge -1; SMILES C/C=C/CCCCC[C@@H]1[C@@H](CCCCC/C=C/C)C=C2C3(O)OC(=O)[C@]2(CC(=O)[O-])CC2=C(C(=O)OC2=O)[C@@H]13
- CO2 [carbon dioxide]: CHEBI:16526; formula CO2, charge 0; SMILES O=C=O
Reaction SMILES (left to right): C/C=C/CCCCC/C=C/C1=C(CC(=O)[O-])C(=O)OC1=O.C/C=C/CCCCC/C=C/C1=C(CC(=O)[O-])C(=O)OC1=O.[H+]>>[H][C@@]12/C3=C(\C[C@@]4(CC(=O)[O-])C(=O)OC1(O)C4=C[C@H](CCCCC/C=C/C)[C@H]2CCCCC/C=C/C)C(=O)OC3=O.O=C=O
Status: approved, chemically balanced.

Enzymes curated in Swiss-Prot (2 proteins, 2 organisms):
- Talaromyces stipitatus (strain ATCC 10500 / CBS 375.48 / QM 6759 / NRRL 1006) (Penicillium stipitatum): tstC, Dimerizing cyclase tstC (B8MKZ0; physiological direction left-to-right; experimental; PMID:36374185)
- Fungal sp. (strain ATCC 74256): phiC, Dimerizing cyclase phiC (A0A348HAX8; physiological direction left-to-right; curator inference; PMID:36374185)

Literature: PMID:36374185
